PLAU: pathway-derived functional interactions
Reactome functional interaction network. Organism: Homo sapiens.

PLAU acts on [activation, same complex, shared input] PLAUR.
PLAU acts on [activation] EGFR, SRC.
PLAU acts on [catalysis] HRG.
PLAU acts on and is acted on by [activation, catalysis, same complex, shared input] PLG.
PLAU is acted on by [activation] LRP1, VLDLR.
PLAU is acted on by [catalysis, same complex, shared input] SERPINB2, SERPINE1.
PLAU is acted on by [expression control, shared input] NFKB1.
PLAU is acted on by [expression control] AR, EGR1, ETS1, ETS2, POU2F1, RARA, SP1.
PLAU is functionally linked, without direction, to [same complex, same reaction, shared input] ITGA3, ITGB1.
PLAU is functionally linked, without direction, to [same complex, shared input] FGA, FGB, FGG, FN1, ITGA5, ITGAM, ITGAV, ITGB2, ITGB3, ITGB5, NCL, VTN.
PLAU is functionally linked, without direction, to [shared input] PDGFRB, RELA.